A drug group

This drug group is Quinisocaine.
KEGG drug group DG00393

Members:
* D08462  Quinisocaine (INN)
* D06661  Dimethisoquin hydrochloride (USAN)

Comment:
* ATC code: D04AB05
